A KEGG ortholog group

## Pathways
ABC transporters (map02010)

## Functional classification
KEGG Orthology (KO) > Brite Hierarchies > Protein families: signaling and cellular processes > Transporters
Transporters > ABC transporters, prokaryotic type > Mineral and organic ion transporters > Spermidine/putrescine transporter

This ortholog is spermidine/putrescine transport system permease protein.
KEGG ortholog K11070
Symbol: potC

## Genes in model organisms
Escherichia coli K-12 MG1655: potC
Pseudomonas aeruginosa PAO1: PA0204, PA0324, potC

## Cross-references
COG: COG1177
TC: 3.A.1.11

## References
Furuchi T et al. Characteristics of the gene for a spermidine and putrescine transport system that maps at 15 min on the Escherichia coli chromosome. J Biol Chem 266:20928-33 (1991) PMID:1939142
